EC 3.4.17.15: carboxypeptidase A2

Class: Hydrolases (EC 3.-.-.-) > Acting on peptide bonds (peptidases) (EC 3.4.-.-) > Metallocarboxypeptidases (EC 3.4.17.-)
Reaction catalysed:
- Similar to that of carboxypeptidase A (EC 3.4.17.1), but with a preference for bulkier C-terminal residues
Comments:
- Isolated from rat pancreas but not present in cattle pancreas.
- Belongs to peptidase family M14.
Cofactors recorded on its proteins: Zn(2+) (3)

Swiss-Prot proteins (3 in 3 organisms):
- Homo sapiens (Human): CPA2 (P48052)
- Mus musculus (Mouse): Cpa2 (Q504N0)
- Rattus norvegicus (Rat): Cpa2 (P19222)
